KRTAP type 3
Organism: Homo sapiens
Source: UniProt family, family

Members (3):
KRTAP3-1, KRTAP3-2, KRTAP3-3